Reaction class: C1y-C2x:C8y-*:C1x+N1x-C1x+N2x; N1x-N2x:*-*:C1x+C1y-C1x+C2x
KEGG reaction class RC01273 (atom-type changes at the reaction centre, the different atoms and the matched atoms)

Substrate-product pairs:
* Anabasine / Piperideine
* Anatabine / 3,6-Dihydropyridine

Reactions:
* Anabasine + CO2 <=> Piperideine + Nicotinate (R05128)
* Nicotinate + 3,6-Dihydropyridine <=> Anatabine + CO2 (R06779)

Pathways:
* Tropane, piperidine and pyridine alkaloid biosynthesis (rn00960)
* Biosynthesis of secondary metabolites (rn01110)
